Caption: IPA identified top canonical pathway enriched among genes differentially expressed in relation to neck disability. The numbers adjacent to each pathway indicate the number of genes shared between the pathways, reflecting molecular overlap and potential crosstalk among biological processes. This figure highlights key mechanisms such as cellular stress responses, immune signaling, erythrocyte function, and transcriptional regulation, suggesting interconnected molecular pathways underlying neck disability
Paper: Transcriptomic Differences Related to Neck Pain in Patients with Oropharyngeal Squamous Cell Carcinoma. Monica A. Wagner, et al. Genes (Basel). 2025 Nov;16(11). PMC12652065, F3
Pathway figure: IPA identified top canonical pathway enriched among genes differentially expressed in relation to neck disability
